Semiquinones (cpd28170) in ModelSEED biochemistry

formula C6HO2R4, charge 0; SMILES *c1c(*)c(O)c(*)c(*)c1[O]

Synonyms: a semiquinone; an electron-transfer semiquinone

MetaCyc ETR-Semiquinones, Semiquinones

Formed in:
- NADPH + Quinones <=> NADP + Semiquinones (rxn20657, EC 1.6.5.5)
- NADH + Quinones <=> NAD + Semiquinones (rxn26449)
- NADH + H+ + 2 Quinones <=> NAD + 2 Semiquinones (rxn42131)
- NADPH + H+ + 2 Quinones <=> NADP + 2 Semiquinones (rxn42810, EC 1.6.5.5)
- ETR-Quinols + a CcmE-[c-type cytochrome--CcmH disulfide] complex + a CcmG protein with reduced cysteine residues <=> Cytochromes-c + Semiquinones + a c-type cytochrome biogenesis protein CcmE + a CcmH-CcmG disulfide (rxn58258)